Organism: Staphylococcus haemolyticus JCSC1435
EC: 7.4.2.11
Specific function: Part of the ABC transporter complex MetNIQ involved in methionine import. Responsible for energy coupling to the transport system.
Domains: ABC_tran (PF00005), NIL (PF09383)

## Pathways
ABC transporters (map02010)

## Gene Ontology
Cellular component: plasma membrane
Molecular function: ATP binding; ABC-type D-methionine transporter activity

## References
PMID 16237012

Protein: Methionine import ATP-binding protein MetN (gene METN, UniProt Q4L4R9, HMDBP13335)